MNXR168906: hex-5-enoyl-[acyl-carrier protein] acetylenase

Reaction: 2 oxidized [2Fe-2S]-[ferredoxin] + 5-hexenoyl-[ACP] + 2 H2O = 2 reduced [2Fe-2S]-[ferredoxin] + hexanoyl-[ACP] + O2
Not balanced or not checked.
Compounds:
- oxidized [2Fe-2S]-[ferredoxin] (MNXM1089881; rheaG:10000)
- 5-hexenoyl-[ACP] (MNXM1090326; rheaG:11591)
- H2O (WATER; mnx:WATER), H2O, charge 0, SMILES [H]O[H]
- reduced [2Fe-2S]-[ferredoxin] (MNXM1089882; rheaG:10001)
- hexanoyl-[ACP] (MNXM1091243; rheaG:9632)
- O2 (MNXM735438; chebi:15379), O2, charge 0, SMILES O=O
EC numbers: 1.14.19.40 (hex-5-enoyl-[acyl-carrier protein] acetylenase)

The same reaction in each source database:
- Rhea 46572: hexanoyl-[ACP] + 2 reduced [2Fe-2S]-[ferredoxin] + O2 + 2 H(+) = 5-hexenoyl-[ACP] + 2 oxidized [2Fe-2S]-[ferredoxin] + 2 H2O
